(D-alanyl)adenylate (cpd33085) in ModelSEED biochemistry

formula C13H19N6O8P, charge 0, mass 418.302; SMILES C[C@@H]([NH3+])C(=O)OP(=O)([O-])OC[C@H]1O[C@@H](n2cnc3c(N)ncnc32)[C@H](O)[C@@H]1O; InChIKey ISYFCRWDMNBLTM-VQPBACBFSA-N

Synonyms: 5'-O-({[(2R)-2-azaniumylpropanoyl]oxy}phosphinato)adenosine; D-alanyl adenylate zwitterion; D-alanyl-5'-AMP

MetaCyc CPD-19306; ChEBI 138619

Formed in:
- ATP + H+ + D-Alanine => PPi + (D-alanyl)adenylate (rxn42087)
Consumed in:
- ACP + (D-alanyl)adenylate <=> AMP + H+ + D-Ala-DltC (rxn41352)
- (D-alanyl)adenylate + holo-[D-alanyl-carrier protein] <=> AMP + H+ + D-alanyl-[D-alanyl-carrier protein] (rxn53833)
- ACP + (D-alanyl)adenylate <=> AMP + H+ + a D-alanyl-[D-alanyl carrier protein] (rxn57860)